MBD3L2: pathway-derived functional interactions
Reactome functional interaction network. Organism: Homo sapiens.

MBD3L2 is functionally linked, without direction, to [same complex, shared input] CHD3, CHD4, GATAD2A, GATAD2B, HDAC1, HDAC2, MBD3, MTA2, RBBP4, RBBP7.
MBD3L2 is functionally linked, without direction, to [shared input] MBD2.